Organism: Homo sapiens

Regulation collected from pathway and interaction resources:
Signalling regulators without a cited paper, each activates [this gene product]: F2RL1, TNF [Wang]
EGR1 (Early growth response protein 1) induces transcription of [this gene product] [ExTRI, GEREDB, PAZAR, RegNetwork, SIGNOR, TRED, TRRUST, DoRothEA confidence A; PMID 14722058, 19115247, 20546888, 20688046, 21983014]
NFKB1 complex induces transcription of [this gene product] [ExTRI, TRRUST; PMID 17928629, 20546888, 20688046]
NFKB1+NFKB2 complex induces transcription of [this gene product] [ExTRI, TRRUST; PMID 17928629, 20546888, 20688046]
NFKB1+REL complex induces transcription of [this gene product] [ExTRI, TRRUST; PMID 17928629, 20546888, 20688046]
NFKB1+RELA complex induces transcription of [this gene product] [ExTRI, TRRUST; PMID 17928629, 20546888, 20688046]
NFKB1+RELB complex induces transcription of [this gene product] [ExTRI, TRRUST; PMID 17928629, 20546888, 20688046]
NFKB2 complex induces transcription of [this gene product] [ExTRI, TRRUST; PMID 17928629, 20546888, 20688046]
NFKB2+REL complex induces transcription of [this gene product] [ExTRI, TRRUST; PMID 17928629, 20546888, 20688046]
NFKB2+RELA complex induces transcription of [this gene product] [ExTRI, TRRUST; PMID 17928629, 20546888, 20688046]
NFKB2+RELB complex induces transcription of [this gene product] [ExTRI, TRRUST; PMID 17928629, 20546888, 20688046]
PPARG (Peroxisome proliferator-activated receptor gamma) represses transcription of [this gene product] [ExTRI, GEREDB, NTNU.Curated; PMID 15023995, 15868626, 17186945]
REL complex induces transcription of [this gene product] [ExTRI, TRRUST; PMID 17928629, 20546888, 20688046]
RELA complex induces transcription of [this gene product] [ExTRI, TRRUST; PMID 17928629, 20546888, 20688046]
RELA+RELB complex induces transcription of [this gene product] [ExTRI, TRRUST; PMID 17928629, 20546888, 20688046]
RELB complex induces transcription of [this gene product] [ExTRI, TRRUST; PMID 17928629, 20546888, 20688046]
REL+RELA complex induces transcription of [this gene product] [ExTRI, TRRUST; PMID 17928629, 20546888, 20688046]
REL+RELB complex induces transcription of [this gene product] [ExTRI, TRRUST; PMID 17928629, 20546888, 20688046]
SP1 (Transcription factor Sp1) induces transcription of [this gene product] [ExTRI, GEREDB, TRRUST, DoRothEA confidence D; PMID 12818425, 20688046]
AR (Androgen receptor) regulates transcription of [this gene product] [HTRIdb; PMID 20610535]
CREB1 (Cyclic AMP-responsive element-binding protein 1) induces transcription of [this gene product] [TRRUST, DoRothEA confidence D; PMID 20688046]
HDAC4 (Histone deacetylase 4) induces transcription of [this gene product] [TRRUST; PMID 19115247]
HIF1A (Hypoxia-inducible factor 1-alpha) induces transcription of [this gene product] [TRRUST, DoRothEA confidence D; PMID 18050215]
NFKB1 (Nuclear factor NF-kappa-B p105 subunit) induces transcription of [this gene product] [TRRUST, DoRothEA confidence D; PMID 17928629]
RELA (Transcription factor p65) induces transcription of [this gene product] [TRRUST, DoRothEA confidence D; PMID 17928629]
Binding partners, no direction known: [this gene product] [BioGRID, HINT, Lit-BM-17; PMID 18682561, 20369883, 21797823]

Intercellular roles and location: intracellular, receptor, transmembrane

Target: PTGES
Identifier: O14684
Protein name: Prostaglandin E synthase